ketolysis

4 reactions in ModelSEED biochemistry, ordered through shared intermediates.

1. (R)-3-Hydroxybutanoate:NAD+ oxidoreductase (rxn00992): NAD + (R)-3-Hydroxybutanoate <=> NADH + H+ + Acetoacetate. EC 1.1.1.30; dG'0 1.8 +/- 0.9 kcal/mol (openTECR)
2. succinyl-CoA:acetoacetate CoA-transferase (rxn00290): Succinyl-CoA + Acetoacetate <=> Succinate + Acetoacetyl-CoA. EC 2.8.3.5; dG'0 3.2 +/- 0.5 kcal/mol (openTECR)
3. Acetyl-CoA:acetyl-CoA C-acetyltransferase (rxn00178): 2 Acetyl-CoA <=> CoA + Acetoacetyl-CoA. EC 2.3.1.9; dG'0 5.7 +/- 0.6 kcal/mol (openTECR)
4. unnamed reaction (rxn43338): CoA => 2 Acetyl-CoA

Classes: Generation of Precursor Metabolite and Energy

Contained in: Other